1-saturated archaetidyl-1D-myo-inositol 3-phosphate (cpd34057) in ModelSEED biochemistry

formula C49H97O14P2, charge -3, mass 972.244; SMILES CC(C)CCC[C@@H](C)CCC[C@@H](C)CCC[C@@H](C)CCOC[C@@H](COP(=O)([O-])O[C@@H]1[C@H](O)[C@H](OP(=O)([O-])[O-])[C@@H](O)[C@H](O)[C@H]1O)OCC[C@H](C)CCC[C@H](C)CCC[C@H](C)CCCC(C)C; InChIKey ZEUIOZPPYUDCRR-YLALLHFRSA-K

Synonyms: (2S)-2,3-bis{[(3R,7R,11R)-3,7,11,15-tetramethylhexadecyl]oxy}propyl (1S,2R,3S,4S,5R,6R)-2,3,4,6-tetrahydroxy-5-(phosphonatooxy)cyclohexyl phosphate; 2,3-bis-O-phytanyl-sn-glycero-1-phospho-1'-myo-inositol 3-phosphate; archaetidylinositol phosphate(3-); saturated 1-archaetidyl-1D-myo-inositol 3-phosphate; saturated archaetidylinositol 1-phosphate; saturated archaetidylinositol 3-phosphate; saturated archaetidylinositol phosphate

MetaCyc CPD-15255; ChEBI 74006

Formed in:
- Inositol 3-phosphate + CDP-2,3-bis-O-(phytanyl)-sn-glycerol <=> CMP + H+ + 1-saturated archaetidyl-1D-myo-inositol 3-phosphate (rxn44994, EC 2.7.8.39)
Consumed in:
- H2O + 1-saturated archaetidyl-1D-myo-inositol 3-phosphate => Phosphate + 2,3-O-diphytanyl-sn-glycero-1-phospho-myo-inositol (rxn47256)